Text mining of the figure suggests these Homo sapiens genes: NOTCH1, ADAM10, HES1, HEY1
Text mining of the figure suggests these Mus musculus genes: Notch1, Adam10, Csl, Hes1, Hey1

Caption: The Notch signaling pathway. Notch signaling requires ligand binding, expressed by a signal-sending cell and three sequential cleavages to release the active form of Notch, which activates Notch downstream target genes. Tmic: transmembrane intracellular fragment, Next: Notch extracellular truncation, Nicd: Notch intracellular domain.
Paper: The Role of Intracellular Trafficking of Notch Receptors in Ligand-Independent Notch Activation. Judith Hounjet, et al. Biomolecules. 2021 Sep;11(9):1369. PMC8466058, F1
Pathway figure: Intracellular Trafficking of Notch Receptors in Ligand-Independent Notch Activation
